Lovastatin diketide synthase lovF (gene LOVF, UniProt Q9Y7D5, HMDBP13611); also called LDKS, Lovastatin biosynthesis cluster protein F

Organism: Aspergillus terreus
EC: 2.3.1.244
Specific function: Lovastatin diketide synthase; part of the gene cluster that mediates the biosynthesis of lovastatin (also known as mevinolin, mevacor or monacolin K), a hypolipidemic inhibitor of (3S)-hydroxymethylglutaryl-coenzyme A (HMG-CoA) reductase (HMGR) (PubMed:10334994, PubMed:12929390, PubMed:21495633). The first step in the biosynthesis of lovastatin is the production of dihydromonacolin L acid by the lovastatin nonaketide synthase lovB and the trans-acting enoyl reductase lovC via condensation of one acetyl-CoA unit and 8 malonyl-CoA units (PubMed:10334994, PubMed:10381407, PubMed:19900898, PubMed:22733743). Dihydromonacolin L acid is released from lovB by the thioesterase lovG (PubMed:23653178). Next, dihydromonacolin L acid is oxidized by the dihydromonacolin L monooxygenase lovA twice to form monacolin J acid (PubMed:12929390, PubMed:21495633). The 2-methylbutyrate moiety of lovastatin is synthesized by the lovastatin diketide synthase lovF via condensation of one acetyl-CoA unit and one malonyl-CoA unit (PubMed:19530726, PubMed:21069965). Finally, the covalent attachment of this moiety to monacolin J acid is catalyzed by the transesterase lovD to yield lovastatin (PubMed:10334994, PubMed:17113998, PubMed:18988191, PubMed:19875080, PubMed:24727900). LovD has broad substrate specificity and can also convert monacolin J to simvastatin using alpha-dimethylbutanoyl-S-methyl-3-mercaptopropionate (DMB-S-MMP) as the thioester acyl donor, and can also catalyze the reverse reaction and function as hydrolase in vitro (PubMed:19875080). LovD has much higher activity with LovF-bound 2-methylbutanoate than with free diketide substrates (PubMed:21069965).
Domains: Acyl_transf_1 (PF00698), ADH_zinc_N (PF00107), ketoacyl-synt (PF00109), Ketoacyl-synt_C (PF02801), KR (PF08659), Methyltransf_12 (PF08242), PP-binding (PF00550), PS-DH (PF14765), KAsynt_C_assoc (PF16197)

Associated metabolites:
HMG-CoA

Pathways:
lovastatin biosynthesis

Gene Ontology:
Biological process: fatty acid biosynthetic process; malonyl-CoA metabolic process; polyketide biosynthetic process; methylation; S-adenosylmethionine metabolic process; NADPH oxidation
Molecular function: transferase activity, transferring acyl groups other than amino-acyl groups; oxidoreductase activity; phosphopantetheine binding; S-adenosylmethionine-dependent methyltransferase activity; 3-oxoacyl-[acyl-carrier-protein] synthase activity

References:
PMID 10334994, PMID 6933445, PMID 10381407, PMID 12929390, PMID 17113998, PMID 18988191, PMID 19875080, PMID 19530726, PMID 19900898, PMID 21069965, PMID 21495633, PMID 23653178, PMID 29236027, PMID 29932104, PMID 22733743, PMID 24727900